poliovirus receptor-related protein 3
KEGG ortholog K06592
Symbol: NECTIN3, PVRL3, CD113

## Pathways
  Cell adhesion molecules (map04514)
  IgSF CAM signaling (map04517)
  Adherens junction (map04520)

## Functional classification
  KEGG Orthology (KO) > Brite Hierarchies > Protein families: signaling and cellular processes > Cell adhesion molecules
  KEGG Orthology (KO) > Brite Hierarchies > Protein families: signaling and cellular processes > CD molecules
  Cell adhesion molecules > Immunoglobulin superfamily > Nectin family
  CD molecules > Proteins

## Genes in model organisms
  Homo sapiens (human): NECTIN3
  Mus musculus (house mouse): Nectin3
  Rattus norvegicus (rat): Nectin3
  Danio rerio (zebrafish): si:ch211-222f23.6, nectin3b, nectin3a

## References
  Reymond N et al. Human nectin3/PRR3: a novel member of the PVR/PRR/nectin family that interacts with afadin. Gene 255:347-55 (2000) doi:10.1016/S0378-1119(00)00316-4
  Irie K et al. Roles and modes of action of nectins in cell-cell adhesion. Semin Cell Dev Biol 15:643-56 (2004) doi:10.1016/j.semcdb.2004.09.002
  Takai Y et al. Nectins and nectin-like molecules: roles in cell adhesion, migration, and polarization. Cancer Sci 94:655-67 (2003) doi:10.1111/j.1349-7006.2003.tb01499.x
